OR52K2 (olfactory receptor, family 52, subfamily K, member 2)
Signalling relations curated in SPIKE. Organism: Homo sapiens.

Member of: Olfactory receptors-F52 (family)